dUTP + kanamycin A = 4'-(2'-deoxyuridylyl)kanamycin A + diphosphate
Rhea reaction RHEA:83723

Left side:
- dUTP [dUTP(4−)]: CHEBI:61555; formula C9H11N2O14P3, charge -4; SMILES O=c1ccn([C@H]2C[C@H](O)[C@@H](COP(=O)([O-])OP(=O)([O-])OP(=O)([O-])[O-])O2)c(=O)[nH]1
- kanamycin A [kanamycin A(4+)]: CHEBI:58214; formula C18H40N4O11, charge 4; SMILES [NH3+]C[C@H]1O[C@H](O[C@H]2[C@H](O)[C@@H](O[C@H]3O[C@H](CO)[C@@H](O)[C@H]([NH3+])[C@H]3O)[C@H]([NH3+])C[C@@H]2[NH3+])[C@H](O)[C@@H](O)[C@@H]1O
Right side:
- 4'-(2'-deoxyuridylyl)kanamycin A [4'-(2'-deoxyuridylyl)kanamycin A(3+)]: CHEBI:233249; formula C27H50N6O18P, charge 3; SMILES [NH3+]C[C@H]1O[C@H](O[C@H]2[C@H](O)[C@@H](O[C@H]3O[C@H](CO)[C@@H](O)[C@H]([NH3+])[C@H]3O)[C@H]([NH3+])C[C@@H]2[NH3+])[C@H](O)[C@@H](O)[C@@H]1OP(=O)([O-])OC[C@H]1O[C@@H](n2ccc(=O)[nH]c2=O)C[C@@H]1O
- diphosphate [diphosphate(3−)]: CHEBI:33019; formula HO7P2, charge -3; SMILES O=P([O-])([O-])OP(=O)([O-])O
Reaction SMILES (left to right): O=C1C=CN([C@H]2C[C@H](O)[C@@H](COP(=O)([O-])OP(=O)([O-])OP(=O)([O-])[O-])O2)C(=O)N1.[NH3+]C[C@H]1O[C@H](O[C@H]2[C@H](O)[C@@H](O[C@H]3O[C@H](CO)[C@@H](O)[C@H]([NH3+])[C@H]3O)[C@H]([NH3+])C[C@@H]2[NH3+])[C@H](O)[C@@H](O)[C@@H]1O>>[NH3+]C[C@H]1O[C@H](O[C@H]2[C@H](O)[C@@H](O[C@H]3O[C@H](CO)[C@@H](O)[C@H]([NH3+])[C@H]3O)[C@H]([NH3+])C[C@@H]2[NH3+])[C@H](O)[C@@H](O)[C@@H]1OP(=O)([O-])OC[C@H]1O[C@@H](N2C=CC(=O)NC2=O)C[C@@H]1O.O=P([O-])([O-])OP(=O)([O-])O
Status: approved, chemically balanced.

Enzymes curated in Swiss-Prot (2 proteins, 2 organisms):
- Staphylococcus aureus: knt, Aminoglycoside nucleotidyltransferase (4') (P05057; experimental; PMID:21040710)
- Bacillus sp: knt, Aminoglycoside nucleotidyltransferase (4') (P05058; by similarity)

Literature: PMID:21040710
